glucuronosyltransferase
EC 2.4.1.17
Class: Transferases > Glycosyltransferases > Hexosyltransferases
Systematic name: UDP-alpha-D-glucuronate beta-D-glucuronosyltransferase (acceptor-unspecific; configuration-inverting)
Also called: 1-naphthol glucuronyltransferase; 1-naphthol-UDP-glucuronosyltransferase; 17beta-hydroxysteroid UDP-glucuronosyltransferase; 3alpha-hydroxysteroid UDP-glucuronosyltransferase; 4-hydroxybiphenyl UDP-glucuronosyltransferase; 4-methylumbelliferone UDP-glucuronosyltransferase; 4-nitrophenol UDP-glucuronyltransferase; 4-nitrophenol UDPGT; 17-OH steroid UDPGT; 3-OH androgenic UDPGT; bilirubin uridine diphosphoglucuronyltransferase; bilirubin UDP-glucuronosyltransferase; bilirubin monoglucuronide glucuronyltransferase; bilirubin UDPGT; bilirubin glucuronyltransferase; ciramadol UDP-glucuronyltransferase; estriol UDP-glucuronosyltransferase; estrone UDP-glucuronosyltransferase; uridine diphosphoglucuronosyltransferase; uridine diphosphoglucuronate-bilirubin glucuronoside glucuronosyltransferase; uridine diphosphoglucuronate-bilirubin glucuronosyltransferase; uridine diphosphoglucuronate-estriol glucuronosyltransferase; uridine diphosphoglucuronate-estradiol glucuronosyltransferase; uridine diphosphoglucuronate-4-hydroxybiphenyl glucuronosyltransferase; uridine diphosphoglucuronate-1,2-diacylglycerol glucuronosyltransferase; uridine diphosphoglucuronate-estriol 16alpha-glucuronosyltransferase; GT; morphine glucuronyltransferase; p-hydroxybiphenyl UDP glucuronyltransferase; p-nitrophenol UDP-glucuronosyltransferase; p-nitrophenol UDP-glucuronyltransferase; p-nitrophenylglucuronosyltransferase; p-phenylphenol glucuronyltransferase; phenyl-UDP-glucuronosyltransferase; PNP-UDPGT; UDP glucuronate-estradiol-glucuronosyltransferase; UDP glucuronosyltransferase; UDP glucuronate-estriol glucuronosyltransferase; UDP glucuronic acid transferase; UDP glucuronyltransferase; UDP-glucuronate-4-hydroxybiphenyl glucuronosyltransferase; UDP-glucuronate-bilirubin glucuronyltransferase; UDP-glucuronosyltransferase; UDP-glucuronyltransferase; UDPGA transferase; UDPGA-glucuronyltransferase; UDPGT; uridine diphosphoglucuronyltransferase; uridine diphosphate glucuronyltransferase; uridine 5'-diphosphoglucuronyltransferase; UDP-glucuronate beta-D-glucuronosyltransferase (acceptor-unspecific)

Reaction:
  UDP-alpha-D-glucuronate + acceptor = UDP + acceptor beta-D-glucuronoside

Reactions in KEGG:
  UDP-glucuronate + ROH <=> UDP + beta-D-Glucuronoside (R01383)
  Estrone + UDP-glucuronate <=> Estrone glucuronide + UDP (R02358)
  2 UDP-glucuronate + Bilirubin <=> 2 UDP + Bilirubin beta-diglucuronide (R02389)
  Androsterone + UDP-glucuronate <=> Androsterone glucuronide + UDP (R02478)
  Testosterone + UDP-glucuronate <=> Testosterone glucuronide + UDP (R02502)
  Retinoate + UDP-glucuronate <=> all-trans-Retinoyl-beta-glucuronide + UDP (R02902)
  Estradiol-17beta + UDP-glucuronate <=> Estradiol-17beta 3-glucuronide + UDP (R03091)
  Etiocholanolone + UDP-glucuronate <=> Etiocholan-3alpha-ol-17-one 3-glucuronide + UDP (R04352)
  2-Methoxyestrone + UDP-glucuronate <=> 2-Methoxyestrone 3-glucuronide + UDP (R04353)
  2-Methoxy-17beta-estradiol + UDP-glucuronate <=> 2-Methoxy-estradiol-17beta 3-glucuronide + UDP (R04354)
  UDP-glucuronate + Estriol <=> UDP + 16-Glucuronide-estriol (R04683)
  Trichloroethanol + UDP-glucuronate <=> Trichloroethanol glucuronide + UDP (R07106)
  SN-38 + UDP-glucuronate <=> SN38 glucuronide + UDP (R08259)
  UDP-glucuronate + Codeine <=> UDP + Codeine-6-glucuronide (R08261)
  Morphine + UDP-glucuronate <=> Morphine-3-glucuronide + UDP (R08262)
  Morphine + UDP-glucuronate <=> Morphine-6-glucuronide + UDP (R08263)
  UDP-glucuronate + H2O <=> UDP + D-Glucuronate (R08615)
  4-(Methylnitrosamino)-1-(3-pyridyl)-1-butanol + UDP-glucuronate <=> 4-(Methylnitrosamino)-1-(3-pyridyl)-1-butanol glucuronide + UDP (R09426)
  4-(Methylnitrosamino)-1-(3-pyridyl)-1-butanol + UDP-glucuronate <=> NNAL-N-glucuronide + UDP (R09427)
  UDP-glucuronate + Acceptor <=> UDP + Acceptor beta-D-glucuronoside (R09428)

Substrates:
  UDP-alpha-D-glucuronate; acceptor

Products:
  UDP; acceptor beta-D-glucuronoside

Pathways:
  Pentose and glucuronate interconversions (map00040)
  Ascorbate and aldarate metabolism (map00053)
  Steroid hormone biosynthesis (map00140)
  Retinol metabolism (map00830)
  Porphyrin metabolism (map00860)
  Metabolism of xenobiotics by cytochrome P450 (map00980)
  Drug metabolism - cytochrome P450 (map00982)
  Drug metabolism - other enzymes (map00983)
  Metabolic pathways (map01100)
  Biosynthesis of secondary metabolites (map01110)

Comment:
  This entry denotes a family of enzymes accepting a wide range of substrates, including phenols, alcohols, amines and fatty acids. Some of the activities catalysed were previously listed separately as EC 2.4.1.42, EC 2.4.1.59, EC 2.4.1.61, EC 2.4.1.76, EC 2.4.1.77, EC 2.4.1.84, EC 2.4.1.107 and EC 2.4.1.108. A temporary nomenclature for the various forms, whose delineation is in a state of flux, is suggested in Ref. 1.

Orthologs:
  glucuronosyltransferase (UGT, K00699): human UGT2B11, UGT2A1, UGT2B28, UGT1A10, UGT1A8, UGT1A7, UGT1A6, UGT1A5, UGT1A9, UGT1A4, UGT1A1, UGT1A3, UGT2A2, UGT2B4, UGT2B7, UGT2B10, UGT2B15, UGT2B17, UGT2A3

History:
  EC 2.4.1.17 created 1961 (EC 2.4.1.42, EC 2.4.1.59 and EC 2.4.1.61 all created 1972, EC 2.4.1.76, EC 2.4.1.77 and EC 2.4.1.84 all created 1976, EC 2.4.1.107 and EC 2.4.1.108 both created 1983, all incorporated 1984)

References:
  Bock KW et al. UDP-glucuronosyltransferase activities. Guidelines for consistent interim terminology and assay conditions. Biochem Pharmacol 32:953-5 (1983) PMID:6404284
  Bock KW et al. Purification of rat-liver microsomal UDP-glucuronyltransferase. Separation of two enzyme forms inducible by 3-methylcholanthrene or phenobarbital. Eur J Biochem 98:19-26 (1979) PMID:111930
  Burchell B. Identification and purification of multiple forms of UDP-glucuronosyltransferase. Rev Biochem Toxicol 3:1-32 (1981)
  Dutton GJ. In: Glucuronidation of Drugs and Other Compounds. Boca Raton, Florida: C.R.C. Press; 1980.
  Green MD et al. Strain differences in purified rat hepatic 3 alpha-hydroxysteroid UDP-glucuronosyltransferase. Biochem J 230:403-9 (1985) PMID:3931633
  Jansen PLM. The enzyme-catalyzed formation of bilirubin diglucuronide by a solublized preparation from cat liver microsomes. Biochim Biophys Acta 338:170-182 (1974)
